Vitamins-B12 (cpd28332) in ModelSEED biochemistry

MetaCyc Vitamins-B12

Formed in:
- H2O [inside] + ATP [inside] + Vitamins-B12 [outside] => ADP [inside] + Phosphate [inside] + H+ [inside] + Vitamins-B12 [inside] (rxn18670, EC 3.6.3.33)